EC 2.7.7.14: ethanolamine-phosphate cytidylyltransferase (BRENDA) (part 1 of 2)
Reaction: CTP + Ethanolamine phosphate = diphosphate + CDP-ethanolamine
Class: Transferases > Transferring phosphorus-containing groups > Nucleotidyltransferases
Synonyms: CTP-phosphoethanolamine cytidylyltransferase, CTP:ethanolaminephosphate cytidylyltransferase, CTP:phosphoethanolamine CT, CTP:phosphoethanolamine cytidylyltransferase, CTP:phosphoethanolamine cytidylyltransferase gene, cytidylyltransferase, ethanolamine phosphate, ECT, ET, ethanolamine phosphate cytidylyltransferase, ethanolamine-phosphate cytidylyltransferase, Pcyt2, Pcyt2alpha, Pcyt2beta, PECT1, phosphoethanolamine cytidyltransferase, phosphoethanolamine cytidylyltransferase, phosphorylethanolamine transferase, Tb11.01.5730
BRENDA pathways: phosphatidylethanolamine bioynthesis
KEGG pathways: Glycerophospholipid metabolism; Phosphonate and phosphinate metabolism
MetaCyc pathways: cell-surface glycoconjugate-linked phosphonate biosynthesis; phosphatidylethanolamine biosynthesis II; plasmalogen biosynthesis I (aerobic)

Sundler, R. Ethanolaminephosphate cytidylyltransferase. Purification and characterization of the enzyme from rat liver (1975), J. Biol. Chem., 250, 8585-8590.
Organisms: Rattus norvegicus
Protein: male; Sprague-Dawley rats
Reaction and mechanism: CTP + ethanolamine phosphate = diphosphate + CDP-ethanolamine (ordered reaction mechanism)
Natural substrates and products: CTP + ethanolamine phosphate <=> diphosphate + CDP-ethanolamine (catalyzes a central step in phosphatidylethanolamine synthesis)
Substrates and products: CTP + ethanolamine phosphate <=> diphosphate + CDP-ethanolamine
Metals and ions: Ca2+ (activation, 10% of the activity with Mg2+); Co2+ (activation, 10% of the activity with Mg2+); Mg2+ (absolute requirement for a divalent cation); Mg2+ (5-10 mM most efficient); Mn2+ (activation, optimal concentration: 2-4 mM, 50% of the activity with Mg2+); no activation by Ba2+, Zn2+, Cd2+, Ni2+
Activators (+): Reducing agent (like DTT required); Reducing agent (cysteine or 2-mercaptoethanol are ineffective)
Inhibitors (-): CDP-ethanolamine; CTP (at concentrations exceeding that of Mg2+); diphosphate
KM: 0.053 mM for CTP (pH 7.8, 37°C); 0.065 mM for Ethanolamine phosphate (pH 7.8, 37°C)
Specific activity: 1.13 µmol/min/mg (purified enzyme)
Localisation: cytosol (postmicrosomal supernatant)
Source tissue: liver
Subunits: x * 49000-50000, SDS-PAGE
Molecular weight: 100000-120000 Da (gel filtration)
pH optimum: 6 (one sharp optimum at pH 7.8 and one with a lower maximal activity around pH 6.0); 7.8 (one sharp optimum at pH 7.8 and one with a lower maximal activity around pH 6.0)
Temperature optimum: 37 °C (assay at)
Stability: bovine serum albumin, 2% w/v, 1 mM CTP and 20 mM Mg2+, or 10% v/v glycerol stabilizes; enzyme in crude postmicrosomal supernatant is quite stable towards freezing and thawing, but the highly purified enzyme loses 85-90% of its activity when frozen and thawed twice; omission of DTT from buffers used in the later steps of purification results in severe loss of activity
Storage: 0-4°C, pH 7.5-9.0, in presence of DTT, stable for weeks

Visedo-Gonzalez, E.; Dixon, H.B.F. 2-Aminoethylarsonic acid as an analogue of ethanolamine phosphate. Endowment of ethanolamine-phosphate cytidylyltransferase with CTP pyrophosphatase activity (1989), Biochem. J., 260, 299-301.
Organisms: Rattus norvegicus
Natural substrates and products: CTP + ethanolamine phosphate -> diphosphate + CDP-ethanolamine
Substrates and products: CTP + 2-aminoethylarsonic acid -> diphosphate + cytidine-O-PO2-O-AsO2-CH2-CH2-NH3+ (product: spontaneous hydrolysis to CMP and-O-AsO2--CH2-CH2-NH3+)
KM: 3 mM for 2-Aminoethylarsonic acid (approximate value, pH 7.8, 37°C)
Source tissue: liver
pH optimum: 7.8 (assay at)
Temperature optimum: 37 °C (assay at)
Purification: partial

Kunishita, T.; Ledeen, R.W. Phospholipid biosynthesis in myelin: presence of CTP:phosphoethanolamine cytidylyltransferase in purified myelin of rat brain (1984), J. Neurochem., 42, 326-333.
Organisms: Rattus norvegicus
Natural substrates and products: CTP + ethanolamine phosphate -> diphosphate + CDP-ethanolamine
Localisation: microsome
Source tissue: brain (myelin); myelin (minor part)

Plantavid, M.; Maget-Dana, R.; Douste-Blazy, L. Interactions of phosphorylethanolamine analogs with phosphorylethanolamine-citidylyltransferase (1975), Biochimie, 57, 951-957.
Organisms: Rattus norvegicus
Natural substrates and products: CTP + ethanolamine phosphate -> diphosphate + CDP-ethanolamine
Substrates and products: CTP + 2-aminoethylphosphonate -> ?
Inhibitors (-): 1-Aminoethylphosphonate (inhibitory power stimulated by Mg2+; noncompetitive to phosphorylethanolamine); 2-aminoethylphosphonate (competitive to phosphorylethanolamine; inhibitory power stimulated by Mg2+); 3-Aminopropylphosphonate (competitive to phosphorylethanolamine; inhibitory power stimulated by Mg2+)
Ki: 24 mM for 2-aminoethylphosphonate (pH 5.5)
KM: kinetics; 30 mM for 2-aminoethylphosphonate (pH 5.5)
Source tissue: liver

Vermeulen, P.S.; Tijburg, L.B.M.; Geelen, M.J.H.; van Golde, L.M.G. Immunological characterization, lipid dependence, and subcellular localization of CTP:phosphoethanolamine cytidylyltransferase purified from rat liver. Comparison with CTP:phosphocholine cytidylyltransferase (1993), J. Biol. Chem., 268, 7458-7464.
Organisms: Rattus norvegicus
Natural substrates and products: CTP + ethanolamine phosphate -> diphosphate + CDP-ethanolamine (rate-regulatory enzyme of phosphatidylethanolamine synthesis via the CDP-ethanolamine pathway)
Substrates and products: CTP + ethanolamine phosphate -> diphosphate + CDP-ethanolamine
Activators (+): phosphatidylglycerol (slightly stimulating)
Inhibitors (-): iodoacetamide; NEM; oleate; PCMB; Sphingosine/phosphatidylcholine vesicles (inhibit cytosolic and purified enzyme)
Specific activity: 6.505 µmol/min/mg
Localisation: cytosol (postmicrosomal supernatant); approximately 50% of the total activity is in the supernatant, the remainder being distributed among subcellular localizations
Source tissue: hepatocyte; liver
Subunits: x * 49600, SDS-PAGE
Molecular weight: 49600 Da (x * 49600, SDS-PAGE)
pH optimum: 7.8 (assay at)
Temperature optimum: 37 °C (assay at)
pI: 6.5
Purification: 1430fold to homogeneity

Tijburg, L.B.M.; Vermeulen, P.S.; van Golde, L.M.G. Ethanolamine-phosphate cytidylyltransferase (1992), Methods Enzymol., 209, 258-263.
Organisms: Rattus norvegicus
Reaction and mechanism: CTP + ethanolamine phosphate = diphosphate + CDP-ethanolamine (ordered reaction mechanism)
Natural substrates and products: CTP + ethanolamine phosphate <=> diphosphate + CDP-ethanolamine (catalyzes a central step in phosphatidylethanolamine synthesis)
Substrates and products: CTP + ethanolamine phosphate <=> diphosphate + CDP-ethanolamine; dCTP + ethanolamine phosphate -> diphosphate + dCDP-ethanolamine
Activators (+): addition of lipids does not stimulate the activity of cytosolic enzyme; Reducing agent (activity of purified enzyme is dependent on the presence of DTT)
KM: 0.053 mM for CTP; 0.065 mM for Ethanolamine phosphate
Specific activity: 4.38 µmol/min/mg
Localisation: cytosol (predominantly)
Source tissue: liver
Subunits: x * 49000-50000, SDS-PAGE
Molecular weight: 100000-120000 Da (gel filtration)
pH optimum: 6 (one sharp optimum at pH 7.8 and one with a lower maximal activity around pH 6.0); 7.8 (one sharp optimum at pH 7.8 and one with a lower maximal activity around pH 6.0)
Temperature optimum: 37 °C (assay at)
pH stability: 7 (limited stability below)
Stability: purified enzyme can be stabilized by the addition of 10% v/v glycerol or 2% bovine serum albumin; quite stable towards freezing and thawing
Storage: -20°C, stable for at least 4 weeks without significant loss of activity
Purification: 1162fold to homogeneity

Vermeulen, P.S.; Geelen, M.J.H.; van Golde, L.M.G. Substrate specificity of CTP: phosphoethanolamine cytidylyltransferase purified from rat liver (1994), Biochim. Biophys. Acta, 1211, 343-349.
Organisms: Rattus norvegicus
Natural substrates and products: CTP + ethanolamine phosphate -> diphosphate + CDP-ethanolamine
Substrates and products: CTP + phosphocholine -> diphosphate + CDP-choline; CTP + phosphodimethylethanolamine -> diphosphate + CDP-dimethylethanolamine; CTP + phosphomonomethylethanolamine -> diphosphate + CDP-methylethanolamine
Inhibitors (-): phosphocholine (weak, competitive to phosphoethanolamine); phosphodimethylethanolamine (weak, competitive to phosphoethanolamine); phosphomonomethylethanolamine (weak, competitive to phosphoethanolamine)
Ki: 6.8 mM for phosphodimethylethanolamine (pH 7.8, 37°C); 7 mM for phosphomonomethylethanolamine (pH 7.8, 37°C); 52.9 mM for phosphocholine (pH 7.8, 37°C)
KM: 0.072 mM for Phosphoethanolamine (pH 7.8, 37°C); 0.11 mM for phosphomonomethylethanolamine (pH 7.8, 37°C); 6.2 mM for phosphocholine (pH 7.8, 37°C); 6.8 mM for phosphodimethylethanolamine (pH 7.8, 37°C)
Source tissue: liver
pH optimum: 6.5 (2 optima: pH 6.5 and pH 8.0); 8 (2 optima: pH 6.5 and pH 8.0)
Temperature optimum: 37 °C (assay at)

Gasull, T.; Sarri, E.; DeGregorio-Rocasolano, N.; Trullas, R. NMDA receptor overactivation inhibits phospholipid synthesis by decreasing choline-ethanolamine phosphotransferase activity (2003), J. Neurosci., 23, 4100-4107.
Organisms: Rattus norvegicus
Protein: Sprague-Dawley rats
Natural substrates and products: CTP + ethanolamine phosphate -> diphosphate + CDP-ethanolamine (rate-regulatory enzyme of phosphatidylethanolamine synthesis via the CDP-ethanolamine pathway)
Substrates and products: CTP + ethanolamine phosphate -> diphosphate + CDP-ethanolamine
Metals and ions: Mg2+
Inhibitors (-): overactivation of the NMDA receptor in neurons inhibits the enzyme, membrane damage by NMDA receptor is preceeded by inhibition of phospholipid synthesis
Localisation: membrane; microsome
Source tissue: brain; brain cortex; cell culture (primary from brain cortical neurons); overactivation of the NMDA receptor, i.e. N-methyl-D-aspartic acid receptor, in neurons by toxic concentrations inhibits the enzyme, membrane damage by NMDA receptor is preceeded by inhibition of phospholipid synthesis; neuron (cortical)
pH optimum: 8.5 (assay at)
Temperature optimum: 37 °C (assay at)

Bleijerveld, O.B.; Klein, W.; Vaandrager, A.B.; Helms, J.B.; Houweling, M. Control of the CDPethanolamine pathway in mammalian cells: effect of CTP:phosphoethanolamine cytidylyltransferase overexpression and the amount of intracellular diacylglycerol (2004), Biochem. J., 379, 711-719.
Organisms: Rattus norvegicus
Natural substrates and products: CTP + ethanolamine phosphate -> diphosphate + CDP-ethanolamine (at physiological ethanolamine concentrations, the supply of CDPethanolamine, via the expression level of CTP:phosphoethanolamine cytidylyltransferase, together with the amount of cellular diacylglycerol available to CTP:phosphoethanolamine cytidylyltransferase are major factors regulating the flux through the CDPethanolamine pathway)
Source tissue: liver
Cloning: cDNA encoding CTP:phosphoethanolamine cytidylyltransferase is transiently or stably transfected in CHO cells and a rat liver-derived cell line (McA-RH7777), resulting in a maximum of 26fold and 4fold increase in specific activity of CTP:phosphoethanolamine cytidylyltransferase respectively
Names used: CTP:phosphoethanolamine cytidylyltransferase

Yang, W.; Mason, C.B.; Pollock, S.V.; Lavezzi, T.; Moroney, J.V.; Moore, T.S. Membrane lipid biosynthesis in Chlamydomonas reinhardtii: expression and characterization of CTP:phosphoethanolamine cytidylyltransferase (2004), Biochem. J., 382, 51-57.
Organisms: Chlamydomonas reinhardtii
Protein: ECT (Q84JV7)
Natural substrates and products: CTP + ethanolamine phosphate -> diphosphate + CDP-ethanolamine (enzyme activity increases during the dark and then decreases during the light period, while the mRNA level does not alter, providing evidence for posttranslational regulation)
Substrates and products: CTP + ethanolamine phosphate -> diphosphate + CDP-ethanolamine
Localisation: mitochondrion
Cloning: expression in Escherichia coli as a fusion protein with maltose-binding protein
Names used: CTP:phosphoethanolamine cytidylyltransferase; ECT

Ohtsuka, J.; Nagata, K.; Lee, W.C.; Ono, Y.; Fukuda, R.; Ohta, A.; Tanokura, M. Crystallization and preliminary X-ray analysis of CTP:phosphoethanolamine cytidylyltransferase (ECT) from Saccharomyces cerevisiae (2006), Acta Crystallogr. Sect. F, 62, 1003-1005.
Organisms: Saccharomyces cerevisiae
Crystal structure: crystallization by the sitting-drop vapour diffusion method using PEG 4000 as precipitant. The crystals diffract X-rays from a synchrotron-radiation source to 1.88 A resolution. The space group is assigned as primitive tetragonal, P4(1)2(1)2 or P4(3)2(1)2, with unit-cell parameters a = b = 66.3, c = 150.8. The crystals contain one ECT molecule in the asymmetric unit, with a solvent content of 43%
Names used: CTP:phosphoethanolamine cytidylyltransferase; ECT

Bakovic, M.; Fullerton, M.D.; Michel, V. Metabolic and molecular aspects of ethanolamine phospholipid biosynthesis: the role of CTP:phosphoethanolamine cytidylyltransferase (Pcyt2) (2007), Biochem. Cell Biol., 85, 283-300.
Organisms: Homo sapiens, Rattus norvegicus, Saccharomyces cerevisiae, Mus musculus
Protein: Pcyt2 (Q922E4) [Mus musculus]
Substrates and products: CTP + ethanolamine phosphate -> diphosphate + CDP-ethanolamine [Homo sapiens, Rattus norvegicus, Saccharomyces cerevisiae, Mus musculus]; uses N-methylated derivatives of ethanolamine phosphate less efficiently and does not react with phosphocholine [Homo sapiens, Rattus norvegicus, Mus musculus]
Activators (+): AMP-activated kinase [Homo sapiens, Rattus norvegicus, Mus musculus]; does not require the presence of exogenous lipids for optimal activity [Homo sapiens, Rattus norvegicus, Mus musculus]; paramethoxyamphetamine (stimulates activity) [Homo sapiens, Rattus norvegicus, Mus musculus]
Inhibitors (-): aminoimidazole-4-carboxamide (downregulates Pcyt2 activity) [Homo sapiens, Mus musculus, Rattus norvegicus]
KM: 0.053 mM for Ethanolamine phosphate [Rattus norvegicus]; 0.065 mM for CTP [Rattus norvegicus]
Localisation: cytosol [Homo sapiens, Rattus norvegicus, Mus musculus]; membrane (associated with the membranes of the rough endoplasmic reticulum) [Homo sapiens, Rattus norvegicus, Mus musculus]
Source tissue: adipocyte [Homo sapiens, Mus musculus]; adipocyte (high Pcyt2 mRNA content. Negligible amount of Pcyt2beta mRNA, high amount of Pcyt2alpha mRNA) [Mus musculus]; brain (low Pcyt2 mRNA content) [Mus musculus]; heart [Homo sapiens, Mus musculus]; heart (very low level of Pcyt2alpha) [Homo sapiens]; kidney [Homo sapiens, Mus musculus]; kidney (negligible amount of Pcyt2beta mRNA, high amount of Pcyt2alpha mRNA) [Mus musculus]; liver [Homo sapiens, Rattus norvegicus, Mus musculus]; liver (low Pcyt2 mRNA content. Negligible amount of Pcyt2beta mRNA, high amount of Pcyt2alpha mRNA) [Mus musculus]; liver (Pcyt2 stays constant throughout the rat adult stage) [Rattus norvegicus]; Pcyt2 mRNA is barely detected in human kidney [Homo sapiens]; skeletal muscle (low Pcyt2 mRNA content) [Mus musculus]
Subunits: dimer [Homo sapiens, Rattus norvegicus, Mus musculus]
Molecular weight: 50000 Da (SDS-PAGE) [Homo sapiens, Rattus norvegicus, Mus musculus]
Names used: CTP:phosphoethanolamine cytidylyltransferase [Homo sapiens, Rattus norvegicus, Saccharomyces cerevisiae, Mus musculus]; Pcyt2 [Homo sapiens, Rattus norvegicus, Saccharomyces cerevisiae, Mus musculus]; Pcyt2alpha (longer variant of Pcyt2) [Homo sapiens, Mus musculus]; Pcyt2beta (shorter variant of Pcyt2) [Homo sapiens, Mus musculus]

Fullerton, M.D.; Hakimuddin, F.; Bakovic, M. Developmental and metabolic effects of disruption of the mouse CTP:phosphoethanolamine cytidylyltransferase gene (Pcyt2) (2007), Mol. Cell. Biol., 27, 3327-3336.
Organisms: Mus musculus
Natural substrates and products: CTP + ethanolamine phosphate -> diphosphate + CDP-ethanolamine; CTP + ethanolamine phosphate -> diphosphate + CDP-ethanolamine (Pcyt2is necessary for murine development. A single Pcyt2 allele in heterozygotes can maintain phospholipid homeostasis); Pcyt2 is the main regulatory enzyme in the CDP-ethanolamine pathwa
Source tissue: brain; embryo; heart; liver; tail; yolk sac
Molecular weight: 49000 Da (SDS-PAGE)
Names used: CTP:phosphoethanolamine cytidylyltransferase gene; Pcyt2

Mizoi, J.; Nakamura, M.; Nishida, I. Defects in CTP:phosphorylethanolamine cytidylyltransferase affect embryonic and postembryonic development in Arabidopsis (2006), Plant Cell, 18, 3370-3385.
Organisms: Arabidopsis thaliana
Natural substrates and products: CTP + ethanolamine phosphate -> diphosphate + CDP-ethanolamine (rate limiting enzyme in phosphatidylethanolamine biosynthesis. Defects in CTP:phosphorylethanolamine cytidylyltransferase affect embryonic and postembryonic development)
Localisation: mitochondrion
Source tissue: embryo (PECT1 expression is greatest in tissues undergoing cell division or elongation); leaf; shoot
Names used: PECT1

Signorell, A.; Jelk, J.; Rauch, M.; Buetikofer, P. Phosphatidylethanolamine is the precursor of the ethanolamine phosphoglycerol moiety bound to eukaryotic elongation factor 1A (2008), J. Biol. Chem., 283, 20320-20329.
Organisms: Trypanosoma brucei
Substrates and products: CTP + ethanolamine phosphate -> diphosphate + CDP-ethanolamine
Names used: ethanolamine-phosphate cytidylyltransferase; Tb11.01.5730

Tie, A.; Bakovic, M. Alternative splicing of CTP:phosphoethanolamine cytidylyltransferase produces two isoforms that differ in catalytic properties (2007), J. Lipid Res., 48, 2172-2181.
Organisms: Mus musculus
Protein: Pcyt2 (Q922E4)
Substrates and products: CTP + ethanolamine phosphate -> diphosphate + CDP-ethanolamine
KM: 0.08409 mM for CTP (isozyme Pcyt2beta, at 37°C); 0.102 mM for CTP (isozyme Pcyt2alpha, at 37°C); 0.1403 mM for Ethanolamine phosphate (isozyme Pcyt2beta, at 37°C); 0.3184 mM for Ethanolamine phosphate (isozyme Pcyt2alpha, at 37°C)
Source tissue: adipose tissue; brain; heart; kidney; liver; skeletal muscle
Subunits: dimer (isozymes Pcyt2alpha and Pcyt2beta proteins can form both homodimeric and heterodimeric complexes)
Molecular weight: 90000 Da (myc-His-tagged Pcyt2beta, appears as two bands (110000 and 90000 Da), gel filtration); 108000 Da (myc-His-tagged Pcyt2alpha, gel filtration); 110000 Da (myc-His-tagged Pcyt2beta, appears as two bands (110000 and 90000 Da), gel filtration)
Cloning: expressed in COS-7 cells
Purification: Ni-NTA Superflow resin chromatography
Names used: CTP:phosphoethanolamine cytidylyltransferase; Pcyt2; Pcyt2alpha (isozyme); Pcyt2beta (isozyme)

Zhu, L.; Johnson, C.; Bakovic, M. Stimulation of the human CTP:phosphoethanolamine cytidylyltransferase gene by early growth response protein 1 (2008), J. Lipid Res., 49, 2197-2211.
Organisms: Homo sapiens
Substrates and products: CTP + ethanolamine phosphate -> diphosphate + CDP-ethanolamine
Activators (+): early growth response protein 1 (important transcriptional stimulator of gene expression)
Source tissue: breast cancer cell; mammary epithelial cell; MCF-10A cell; MCF-7 cell
Names used: CTP:phosphoethanolamine cytidylyltransferase; ECT

Ando, H.; Horibata, Y.; Yamashita, S.; Oyama, T.; Sugimoto, H. Low-density lipoprotein and oxysterols suppress the transcription of CTP:Phosphoethanolamine cytidylyltransferase in vitro (2010), Biochim. Biophys. Acta, 1801, 487-495.
Organisms: Homo sapiens, Mus musculus
Substrates and products: CTP + ethanolamine phosphate -> CDP-ethanolamine + diphosphate [Mus musculus, Homo sapiens]
Expression: up-regulated (increases after serum starvation) [Mus musculus, Homo sapiens]
Source tissue: HeLa cell [Homo sapiens]; Hepa-1 cell [Mus musculus]; NIH-3T3 cell [Mus musculus]
Names used: CTP:phosphoethanolamine cytidylyltransferase [Mus musculus, Homo sapiens]

Zhu, L.; Michel, V.; Bakovic, M. Regulation of the mouse CTP: phosphoethanolamine cytidylyltransferase gene Pcyt2 during myogenesis (2009), Gene, 447, 51-59.
Organisms: Mus musculus
Substrates and products: CTP + ethanolamine phosphate -> CDP-ethanolamine + diphosphate
Expression: up-regulated (significantly upregulated during muscle cell differentiation)
Source tissue: C2C12 cell
Names used: CTP:phosphoethanolamine cytidylyltransferase

Fullerton, M.D.; Hakimuddin, F.; Bonen, A.; Bakovic, M. The development of a metabolic disease phenotype in CTP:phosphoethanolamine cytidylyltransferase-deficient mice (2009), J. Biol. Chem., 284, 25704-25713.
Organisms: Mus musculus
Function: metabolism (Phosphatidylethanolamine-Kennedy pathway)
Names used: CTP:phosphoethanolamine cytidylyltransferase

Leonardi, R.; Frank, M.W.; Jackson, P.D.; Rock, C.O.; Jackowski, S. Elimination of the CDP-ethanolamine pathway disrupts hepatic lipid homeostasis (2009), J. Biol. Chem., 284, 27077-27089.
Organisms: Mus musculus
Substrates and products: CTP + ethanolamine phosphate -> CDP-ethanolamine + diphosphate
Source tissue: hepatocyte
Names used: phosphoethanolamine cytidyltransferase

Gibellini, F.; Hunter, W.N.; Smith, T.K. The ethanolamine branch of the Kennedy pathway is essential in the bloodstream form of Trypanosoma brucei (2009), Mol. Microbiol., 73, 826-843.
Organisms: Trypanosoma brucei
Protein: ect (B9WNA0)
Substrates and products: CTP + ethanolamine phosphate -> CDP-ethanolamine + diphosphate
KM: 0.01209 mM for ethanolamine-phosphate; 0.01267 mM for CTP
kcat: 1.15 s-1 for CTP
Specific activity: 1.55 µmol/min/mg
Function: metabolism (important for Kennedy pathway, essential to bloodstream form)
Localisation: cytosol
Subunits: monomer (1 * 44623, MALDI MS, analytical ultracentrifugation)
Molecular weight: 44623 Da (1 * 44623, MALDI MS, analytical ultracentrifugation)
pH optimum: 7.5
Cloning: His-tagged version expressed in Escherichia coli BL21(DE3)
Purification: Ni ion affinity chromatography
Names used: ethanolamine-phosphate cytidylyltransferase

Zhu, L.; Bakovic, M. Breast cancer cells adapt to metabolic stress by increasing ethanolamine phospholipid synthesis and CTP:ethanolaminephosphate cytidylyltransferase-Pcyt2 activity (2012), Biochem. Cell Biol., 90, 188-199.
Organisms: Homo sapiens
Protein: two splice variants, Pcyt2alpha and Pcyt2beta
Function: physiological function (serum-deficient MCF-7 cells adapt to stress conditions by increasing synthesis and content of phosphatidylethanolamine and diacylglycerol. The biosynthesis of phosphatidylethanolamine from diacylglycerol and ethanolamine is regulated at the level of formation of CDP-ethanolamine, the metabolic step catalyzed by Pcyt2. The catalytic activity of Pcyt2 is elevated 2-3fold, yet the enzyme remains rate-limiting in serum-deficient cells. The mRNA levels of two splice variants, Pcyt2alpha and Pcyt2beta, are 1.5-3fold higher in deficient cells. Elevated diacylglycerol formation and the increased activity of the rate-regulatory enzyme Pcyt2 are critical modulators of the phosphatidylethanolamine Kennedy pathway, and total phosphatidylethanolamine content in serum-deprived breast cancer cells)
Source tissue: breast cancer cell; MCF-7 cell
Names used: CTP:ethanolaminephosphate cytidylyltransferase; Pcyt2

Maheshwari, S.; Lavigne, M.; Contet, A.; Alberge, B.; Pihan, E.; Kocken, C.; Wengelnik, K.; Douguet, D.; Vial, H.; Cerdan, R. Biochemical characterization of Plasmodium falciparum CTP:phosphoethanolamine cytidylyltransferase shows that only one of the two cytidylyltransferase domains is active (2013), Biochem. J., 450, 159-167.
Organisms: Plasmodium falciparum
Protein: PF3D7_1347700 (Q8IDM2)
Natural substrates and products: CTP + ethanolamine phosphate -> diphosphate + CDP-ethanolamine
Metals and ions: Mg2+ (required)
KM: Michaelis-Menten kinetics of wild-type and mutant enzymes, overview; 0.373 mM for Ethanolamine phosphate (pH 8.0, 37°C, native enzyme); 0.374 mM for CTP (pH 8.0, 37°C, recombinant His-tagged mutant H146A enzyme); 0.452 mM for Ethanolamine phosphate (pH 8.0, 37°C, recombinant His-tagged wild-type enzyme); 0.465 mM for CTP (pH 8.0, 37°C, recombinant His-tagged mutant H422A enzyme); 0.565 mM for Ethanolamine phosphate (pH 8.0, 37°C, recombinant His-tagged mutant H422A enzyme)
kcat: 3.4 s-1 for Ethanolamine phosphate (pH 8.0, 37°C, recombinant His-tagged wild-type enzyme); 4.1 s-1 for Ethanolamine phosphate (pH 8.0, 37°C, recombinant His-tagged mutant H422A enzyme)
Function: malfunction (inhibition of PE biosynthesis leads to parasite death); metabolism (the enzyme catalyzes the rate-limiting step of the PE metabolic pathway in the parasite); the N-terminal CT domain is the only catalytically active domain of the enzyme. The inactive C-terminal domain is important for dimer stabilization. Homology modelling, three-dimensional structural model of Pf ECT, overview; physiological function (phosphatidylethanolamine is mainly synthesized de novo by the CDP:ethanolamine-dependent Kennedy pathway. Plasmodium falciparum requires massive synthesis of phosphatidylethanolamine that together with phosphatidylcholine constitute the bulk of the malaria membrane lipids)
Localisation: cellular localization and expression of PfECT along the parasite life cycle, overview
Variants: H146A (site-directed mutagenesis, the mutant is almost inactive); H422A (site-directed mutagenesis, the mutant shows increased kcat and Vmax with ethanolamine phosphate compared to the wild-type enzyme)
Subunits: homology modelling, three-dimensional structural model of Pf ECT, overview
pH optimum: 8 (assay at)
Temperature optimum: 37 °C (assay at)
Cloning: PfECT, sequence comparison, expression of N-terminally His6-tagged enzyme in Escherichia coli strain BL21(DE3)
Purification: recombinant N-terminally His6-tagged enzyme from Escherichia coli strain BL21(DE3) by nickel affinity chromatography and gel filtration
Application: drug development (given the absence of PE synthesis in red blood cells, PfECT represents a potential antimalarial target opening the way for a rational conception of bioactive compounds)
Names used: CTP:phosphoethanolamine CT; CTP:phosphoethanolamine cytidylyltransferase; ECT

Pavlovic, Z.; Bakovic, M. Regulation of phosphatidylethanolamine homeostasis - the critical role of CTP:phosphoethanolamine cytidylyltransferase (Pcyt2) (2013), Int. J. Mol. Sci., 14, 2529-2550.
Organisms: Homo sapiens, Rattus norvegicus, Rattus norvegicus Wistar, Mus musculus, Mus musculus C57BL/6, Plasmodium berghei, Saccharomyces cerevisiae, Trypanosoma brucei
Protein: two splicing isozymes Pcyt2alpha and Pcyt2beta [Homo sapiens, Rattus norvegicus, Rattus norvegicus Wistar]; two evolutionary conserved splicing isoforms of Pcyt2, Pcyt2alpha and Pcyt2beta, and a third splicing isozyme Pcyt2gamma are encoded by a single Pcyt2 gene [Mus musculus, Mus musculus C57BL/6]
Natural substrates and products: CTP + ethanolamine phosphate -> diphosphate + CDP-ethanolamine [Mus musculus, Homo sapiens, Rattus norvegicus, Saccharomyces cerevisiae, Trypanosoma brucei, Plasmodium berghei, Mus musculus C57BL/6, Rattus norvegicus Wistar]
Substrates and products: dCTP + ethanolamine phosphate -> diphosphate + dCDP-ethanolamine [Mus musculus, Homo sapiens, Rattus norvegicus, Saccharomyces cerevisiae, Trypanosoma brucei, Plasmodium berghei, Mus musculus C57BL/6, Rattus norvegicus Wistar]; the enzyme shows high substrate specificity for ethanolamine phosphate [Saccharomyces cerevisiae, Trypanosoma brucei, Plasmodium berghei]
Inhibitors (-): phosphocholine (a weak competitive inhibitor of Pcyt2) [Homo sapiens, Mus musculus, Plasmodium berghei, Rattus norvegicus, Saccharomyces cerevisiae, Trypanosoma brucei]; phosphoethanolamine methyl-analogues (weak competitive inhibitors of Pcyt2) [Homo sapiens, Mus musculus, Plasmodium berghei, Rattus norvegicus, Saccharomyces cerevisiae, Trypanosoma brucei]
Function: malfunction (downregulation of the enzyme leads to reduced phosphatidylethanolamine content in eukaryotic elongation factor 1A. iRNA silencing of Pcyt2 results in significant structural changes in the inner mitochondrial membrane topology defined by a loss of disk-like cristae, showing that the modified mitochondria is the earliest structural change observed after Pcyt2 knockdown. Silencing of Pcyt2 impairs the synthesis of phosphatidylethanolamine and normal cell-cycle progression while oxidative phosphorylation is unaltered) [Trypanosoma brucei]; malfunction (Pcyt2-yeast mutant is unable to utilize extracellular ethanolamine for phosphatidylethanolamine synthesis) [Saccharomyces cerevisiae]; metabolism (the enzyme is important and the main regulatory enzyme in de novo production of phosphatidylethanolamine via the CDP-ethanolamine Kennedy pathway, overview) [Saccharomyces cerevisiae, Trypanosoma brucei, Plasmodium berghei]; metabolism (the enzyme is important and the main regulatory enzyme in de novo production of phosphatidylethanolamine via the CDP-ethanolamine Kennedy pathway, overview. Pcyt2 gene is a target of liver X receptor) [Mus musculus, Homo sapiens, Rattus norvegicus]; both isoforms are unique cytidylyltransferases, containing two CTP binding HXGH motifs and large repetitive sequences within the N- and C-domains made by gene duplication. Overexpression of Pcyt2 increases the level of CDP-ethanolamine, but phosphatidylethanolamine content remains unchanged since no adequate diacylglacerol is present [Homo sapiens]; both isoforms are unique cytidylyltransferases, containing two CTP binding HXGH motifs and large repetitive sequences within the N- and C-domains made by gene duplication. Overexpression of Pcyt2 increases the level of CDP-ethanolamine, but phosphatidylethanolamine content remains unchanged since no adequate diacylglacerol is present. Neither the activity of Pcyt2 nor the activities of the other enzymes of the PE Kennedy pathway are changed after partial hepatectomy [Rattus norvegicus]; the isoforms Pcyt2alpha and Pcyt2beta are unique cytidylyltransferases, containing two CTP binding HXGH motifs and large repetitive sequences within the N- and C-domains made by gene duplication. Overexpression of Pcyt2 increases the level of CDP-ethanolamine, but phosphatidylethanolamine content remains unchanged since no adequate diacylglacerol is present [Mus musculus]; physiological function (the enzyme is important in de novo production of phosphatidylethanolamine, which is the most abundant lipid on the cytoplasmic layer of cellular membranes, with significant roles in cellular processes such as membrane fusion, cell cycle, autophagy, and apoptosis) [Saccharomyces cerevisiae, Plasmodium berghei]; physiological function (the enzyme is important in de novo production of phosphatidylethanolamine, which is the most abundant lipid on the cytoplasmic layer of cellular membranes, with significant roles in cellular processes such as membrane fusion, cell cycle, autophagy, and apoptosis. Phosphatidylethanolamine is the precursor of the ethanolamine phosphoglycerol moiety bound to eukaryotic elongation factor 1A, which plays a crucial role in binding aminoacyl-tRNAs during protein synthesis. The role of Pcyt2 extends to the regulation of mitochondrial function, protein translation and survival in the parasite) [Trypanosoma brucei]; physiological function (the enzyme is important in de novo production of phosphatidylethanolamine, which is the most abundant lipid on the cytoplasmic layer of cellular membranes, with significant roles in cellular processes such as membrane fusion, cell cycle, autophagy, and apoptosis. Transcriptional regulation of Pcyt2, and Pcyt2 expression in the metabolic syndrome and related disorders, overview. Function of Pcyt2 in cancer cell growth, and Pcyt2 expression in lipid-related disorders and cancer, detailed overview. Phosphatidylethanolamine is the precursor of the ethanolamine phosphoglycerol moiety bound to eukaryotic elongation factor 1A, which plays a crucial role in binding aminoacyl-tRNAs during protein synthesis, the upregulation of Pcyt2 expression in methotrexate-resistant HT-29 cells may be important for the production of phosphoethanolamine as a precursor of ethanolamine-phosphoglycerol moiety bound to eEF1A) [Homo sapiens]
Function: physiological function (the enzyme is important in de novo production of phosphatidylethanolamine, which is the most abundant lipid on the cytoplasmic layer of cellular membranes, with significant roles in cellular processes such as membrane fusion, cell cycle, autophagy, and apoptosis. Transcriptional regulation of Pcyt2, Pcyt2 expression in lipid-related disorders and cancer, and and Pcyt2 expression in the metabolic syndrome and related disorders, detailed overview) [Mus musculus, Rattus norvegicus]
Expression: down-regulated (25-hydroxycholesterol, an endogenous activator of liver X receptor, and the liver X receptor synthetic agonist TO901317 both significantly reduce the biosynthesis of phosphatidylethanolamine via the CDP-ethanolamine Kennedy pathway by inhibiting the promoter function and expression of Pcyt2 in human MCF-7 cells. The enzyme is downregulated in insulin-resistant muscle) [Homo sapiens]; down-regulated (oxysterols, 24-hydroxycholesterol, 25-hydroxycholesterol, 27-hydroxycholesterol, and 24(S),25-epoxycholesterol, and mevalonolactate are partially responsible for the inhibition of Pcyt2 transcription. 25-Hydroxycholesterol, an endogenous activator of liver X receptor, and the liver X receptor synthetic agonist TO901317 both significantly reduce the biosynthesis of phosphatidylethanolamine via the CDP-ethanolamine Kennedy pathway by inhibiting the promoter function and expression of Pcyt2 in mouse embryonic fibroblasts. The enzyme is downregulated in sphingosine 1-phosphate lyase null mice and in livers of copper-transporting ATPase ATP7B null mice, downregulation in ATF2 null mice) [Mus musculus]; up-regulated (induction of the enzyme by phorbol-12-myristate-13-acetate in hepatocytes. Liver X receptor, LXR, can modulate and activate promoter activity and transcription of Pcyt2. The enzyme is upregulated in obesity-resistant rats and by thiamine supplementation) [Rattus norvegicus]; up-regulated (liver X receptor, LXR, can modulate and activate promoter activity and transcription of Pcyt2. Pcyt2 is transcriptionally up-regulated by serum-deficiency induced differentiation of the skeletal muscle cells C2C12. The core mouse promoter (-111/+29)is dependent on binding of cEBP to an inverse CCAT box located at the position -82/-77 bp, ncreased amount of muscle-specific regulator, MyoD, reduced the content of Sp1 (binds to region -508/-378 bp), which, together with the decrease in ratio of Sp1 to Sp3, is responsible for the stimulation of transcription of Pcyt2 gene in differentiated C2C12 myotubes relative to undifferentiated myoblasts. The enzyme is upregulated in Sirtuin null mice and in adipose tissue of high-weight gainers) [Mus musculus]; up-regulated (liver X receptor, LXR, can modulate and activate promoter activity and transcription of Pcyt2. Pcyt2 is upregulated in methotrexate-resistant HT-29 cells in comparison to a methotrexate-sensitive colon cancer cell line) [Homo sapiens]
Localisation: cytosol (in Plasmodium berghei, Pcyt2 is found to be localized in the cytosol only) [Plasmodium berghei]; endoplasmic reticulum (Pcyt2 is concentrated in cisternae of the rough endoplasmic reticulum) [Rattus norvegicus]
Source tissue: brown adipose tissue (upregulated in brown adipose tissue in comparison to white adipose tissue) [Mus musculus]; C2C12 cell [Mus musculus]; colonic cancer cell (the enzyme is downregulated in metastatic colon tumor) [Homo sapiens]; fibroblast (embryonic) [Mus musculus]; glioblastoma cell [Homo sapiens]; hepatocyte [Rattus norvegicus]; HT-29 cell [Homo sapiens]; liver [Mus musculus, Homo sapiens, Rattus norvegicus]; myotube [Mus musculus]; NIH-3T3 cell [Mus musculus]; ovarian cancer cell [Homo sapiens]; skeletal muscle (Vastus lateralis muscle) [Homo sapiens]; skeletal muscle cell [Mus musculus]; skin [Mus musculus]; umbilical vein endothelial cell [Homo sapiens]; white adipose tissue (inguinal and epididymal, upregulated in brown adipose tissue in comparison to white adipose tissue) [Mus musculus]
Subunits: x * 51000, isozyme Pcyt2alpha, x * 49000, isozyme Pcyt2beta, x * 34000, isozyme Pcyt2gamma [Mus musculus]
Molecular weight: 34000 Da (x * 51000, isozyme Pcyt2alpha, x * 49000, isozyme Pcyt2beta, x * 34000, isozyme Pcyt2gamma) [Mus musculus]; 49000 Da (x * 51000, isozyme Pcyt2alpha, x * 49000, isozyme Pcyt2beta, x * 34000, isozyme Pcyt2gamma) [Mus musculus]; 51000 Da (x * 51000, isozyme Pcyt2alpha, x * 49000, isozyme Pcyt2beta, x * 34000, isozyme Pcyt2gamma) [Mus musculus]
Cloning: Pcyt2, DNA and amino acid sequence and promoter determination and analysis, three splicing isoforms of Pcyt2, alpha, beta, and gamma, encoded by a single Pcyt2 gene, genetic structures. Transcriptional regulation of Pcyt2, overview [Mus musculus]; Pcyt2, two splicing isozymes Pcyt2alpha and Pcyt2beta, DNA and amino acid sequence and promoter determination and analysis, human Pcyt2, cDNA isolated from glioblastoma cells, is able to restore the synthesis of CDP-ethanolamine as well as the formation of PE in the enzyme-deficient yeast mutant. Transcriptional regulation of Pcyt2, overview [Homo sapiens]; Pcyt2, two splicing isozymes Pcyt2alpha and Pcyt2beta, DNA and amino acid sequence and promoter determination and analysis. Transcriptional regulation of Pcyt2, overview [Rattus norvegicus]
Purification: native enzyme from rat liver [Rattus norvegicus]